Possible Homo sapiens genes, matched automatically to the figure's text: SPACA9, SPG21, TNF, IL1B, IL2, IFNG, CSF2, IL12A, IL12B

Caption: Different immune components portraying the basic signaling pathway modulators and their involvements in cancer immunosurveillance process: tumor antigen priming by DCs; cytotoxic activity by mast cell, T cell, and NK cells; phagocytosis by macrophages; upregulation of neutrophils activity; and induction of humoral response by B cells.
Paper: Curcumin as an Adjuvant to Cancer Immunotherapy. Silpita Paul, et al. Front Oncol. 2021;11:675923. PMC8415504, F1
Pathway figure: Curcumin as an Adjuvant to Cancer Immunotherapy
